Ortholog: rhazimal synthase
KEGG ortholog K27859
Symbol: RHS
EC: 1.14.14.187

## Reactions catalysed
  (19E)-Geissoschizine + [Reduced NADPH---hemoprotein reductase] + Oxygen <=> Rhazimal + [Oxidized NADPH---hemoprotein reductase] + 2 H2O (R13378)

## Pathways
  Indole alkaloid biosynthesis (map00901)
  Biosynthesis of secondary metabolites (map01110)

## Functional classification
  Enzymes > 1. Oxidoreductases > 1.14  Acting on paired donors, with incorporation or reduction of molecular oxygen > 1.14.14  With reduced flavin or flavoprotein as one donor, and incorporation of one atom of oxygen into the other donor > 1.14.14.187  rhazimal synthase

## References
  Wang Z et al. Deciphering and reprogramming the cyclization regioselectivity in bifurcation of indole alkaloid biosynthesis. Chem Sci 13:12389-12395 (2022) doi:10.1039/d2sc03612f
